RIMKLB (Homo sapiens): relations recorded in Comparative Toxicogenomics Database
Pathway Commons computed the links between genes from records about chemicals. Many just mean that two genes share a chemical or a treatment in the cited papers.

RIMKLB has its expression controlled by NOG [PMID 27188386].
RIMKLB is affected by 17beta-estradiol [PMID 31614463]; 2,2',4,4'-Tetrabromodiphenyl ether [PMID 19095052]; 4,4'-sulfonyldiphenol [PMID 27685785]; Aflatoxin B2 alpha [PMID 30157460]; Arsenic [PMID 18414638]; CGP 52608 [PMID 28238834]; Lactic Acid [PMID 30851411]; N(alpha)-methyl-L-tryptophan [PMID 31054353]; S-(1,2-dichlorovinyl)-L-cysteine [PMID 35811015]; acrolein [PMID 32699268]; aflatoxin B1 [PMID 30157460]; all-trans-retinoic acid [PMID 33167477]; alpha-pinene [PMID 32699268]; aristolochic acid A [PMID 33212167]; benzo[a]pyrene [PMID 27901495]; benzo[a]pyrene diol epoxide I [PMID 19150397]; benzo[e]pyrene [PMID 30157460]; cadmium dichloride [PMID 26472689]; cisplatin [PMID 27392435]; crocidolite asbestos [PMID 29523930]; cylindrospermopsin [PMID 24921660]; dorsomorphin [PMID 27188386]; formaldehyde [PMID 20655997]; methapyrilene [PMID 30157460]; methylmercury chloride [PMID 28001369].
RIMKLB is affected by ozone [PMID 32699268]; silicon dioxide [PMID 25895662]; sodium arsenite [PMID 34032870]; succimer [PMID 26378955]; sunitinib [PMID 31533062]; thapsigargin [PMID 29453283]; trichostatin A [PMID 24935251, 26272509, 27188386]; urethane [PMID 28818685]; valproic acid [PMID 23179753, 24383497, 25979313, 26272509, 27188386, 28001369]; volatile organic compound [PMID 32699268]; vorinostat [PMID 27188386].
RIMKLB is in a complex with RORA.